# Lysosome
Organism: Homo sapiens
Source: TopDB, membrane

Members (24):
1. ACP2, ATP13A2, CD164, CLCN7, CLN3, CTNS, GLMP, HGSNAT, HLA-DMA, ITM2C, M6PR, OSTM1, RNF167, SCARB2, SIDT2, SLC15A3, SLC15A4, SLC38A9, SLC49A4, SLC66A1, SNX14, SPNS1, TSC1, VAMP8